Type: synthetic organic

Targets:
1. Cav1.1 (gating inhibitor, antagonist; pKd 6.5-7.4; rabbit; PMID 8395510, 9103495)
2. Cav1.2 [Cacna1c] (gating inhibitor, antagonist; pKd 7.2; rat; PMID 2147036)

Ligand: [3H](+)-cis-diltiazem